Organism: Escherichia coli K-12 MG1655
Source: EcoCyc 27.1

Reaction steps:
1. a cis-Δ5-dodecenoyl-[acp] + a malonyl-[acp] + H+ => a 3-oxo-cis-Δ7-tetradecenoyl-[acp] + a holo-[acyl-carrier protein] + CO2 (EC 2.3.1.179, 2.3.1.41)
   enzyme: 3-oxo-cis-Δ7-tetradecenoyl-[acp] synthase, encoded by fabB (b2323); Km a cis-Δ5-dodecenoyl-[acp] 28 µM; evidence: experimental, PMID 8910376, 7002930
2. a 3-oxo-cis-Δ7-tetradecenoyl-[acp] + NADPH + H+ => a 3R-hydroxy cis Δ7-tetradecenoyl-[acp] + NADP+ (EC 1.1.1.100)
   enzyme: 3-oxo-cis-Δ7-tetradecenoyl-[acp] reductase, encoded by fabG (b1093); evidence: experimental, PMID 8910376. Note: The participation of FabG in the biosynthesis of unsaturated fatty acids was demonstrated in elongation assays in which reaction mixtures contained FadD, FabB, FabG, NADDPH, NADH, ACP, radiolabeled malonyl-CoA, and either 14:0-ACP or 14:1(Δ7)-ACP. The corresponding radiolabeled β-hydroxyacyl-ACP thioesters were formed [PMID 8910376].
3. a 3R-hydroxy cis Δ7-tetradecenoyl-[acp] => a (2E,7Z)-tetradeca-2,7-dienoyl-[acp] + H2O (EC 4.2.1.59)
   enzyme: 3-hydroxy cis Δ7-tetradecenoyl-[acp] dehydratase, encoded by fabZ (b0180); evidence: experimental, PMID 8910376
4. a (2E,7Z)-tetradeca-2,7-dienoyl-[acp] + NADH + H+ => a cis-Δ7-tetradecenoyl-[acp] + NAD+ (EC 1.3.1.9)
   enzyme: cis-Δ7-tetradecenoyl-[acp]:NAD+ oxidoreductase, encoded by fabI (b1288); evidence: experimental, PMID 9022698
5. a cis-Δ7-tetradecenoyl-[acp] + a malonyl-[acp] + H+ => a 3-oxo-cis-Δ9-hexadecenoyl-[acp] + a holo-[acyl-carrier protein] + CO2 (EC 2.3.1.179, 2.3.1.41)
   enzyme: 3-oxo-cis-Δ9-hexadecenoyl-[acp] synthase, encoded by fabB (b2323); Km a cis-Δ7-tetradecenoyl-[acp] 27 µM; evidence: experimental, PMID 8910376, 7002930
6. a 3-oxo-cis-Δ9-hexadecenoyl-[acp] + NADPH + H+ => a 3R-hydroxy cis Δ9-hexadecenoyl-[acp] + NADP+ (EC 1.1.1.100)
   enzyme: 3-oxo-cis-Δ9-hexadecenoyl-[acp] reductase, encoded by fabG (b1093); evidence: experimental, PMID 8910376
7. a 3R-hydroxy cis Δ9-hexadecenoyl-[acp] => a trans-Δ3-cis-Δ9-hexadecenoyl-[acp] + H2O (EC 4.2.1.59)
   enzyme: 3-hydroxy cis Δ9-hexadecenoyl-[acp] dehydratase, encoded by fabZ (b0180); evidence: experimental, PMID 8910376
8. a trans-Δ3-cis-Δ9-hexadecenoyl-[acp] + NADH + H+ => a palmitoleoyl-[acp] + NAD+ (EC 1.3.1.9)
   enzyme: palmitoleoyl-[acp]:NAD+ oxidoreductase, encoded by fabI (b1288); evidence: experimental, PMID 9022698
9. a palmitoleoyl-[acp] + H2O => palmitoleate + a holo-[acyl-carrier protein] + H+ (EC 3.1.2.14; location: periplasmic space (sensu Gram-negative Bacteria))
   enzyme: palmitoleoyl-[acp] thioesterase, encoded by tesA (b0494); evidence: experimental, PMID 4554913. Note: Although the Km for oleyl-ACP was comparable to that of oleyl-CoA, the turnover number for this substrate was only 3% of that of CoA derivative. However, the significance of these values is uncertain because chemically synthesized ACP thioesters contain five to seven covalently bound acetyl groups per mole of ACP in addition to the thioester moiety. They may, therefore, be less reactive than ACP thioesters synthesized in vivo [PMID 4554913].

Genes (6): fabB, fabG, fabZ, fabI, tesA, acpP

The pathway described above is: palmitoleate biosynthesis I (from (5Z)-dodec-5-enoate)

Identifier: PWY-6282
Synonyms: palmitoleic acid biosynthesis I; palmitoleate biosynthesis (anaerobic)
Pathway class: Palmitoleate Biosynthesis
Part of: superpathway of unsaturated fatty acids biosynthesis (E. coli)
Linked pathways: a palmitoleoyl-[acp] -> cis-vaccenate biosynthesis; a cis-Δ5-dodecenoyl-[acp] -> (5Z)-dodecenoate biosynthesis I

Summary:
General Background

Palmitoleate is a common unsaturated fatty acid, found in bacteria, fungi [PMID 8294460], plants [PMID 7548115] and animals [PMID 14321753, 6030882]. 

In E. coli, two unsaturated fatty acids, palmitoleate and cis-vaccenate, together comprise about one-half of the total fatty acid content of the organism. Palmitate, palmitoleate and cis-vaccenate make up the bulk of the fatty acids found in E. coli membranes [PMID 8246839].

About This Pathway

E. coli has three β-ketoacyl-ACP synthases (KAS): 3-oxoacyl-[acyl carrier protein] synthase 1, 3-oxoacyl-[acyl carrier protein] synthase 2 and 3-oxoacyl-[acyl carrier protein] synthase 3, encoded by fabB, fabF and fabH, respectively.

In E. coli, the extension of a cis-δ-5-decenoyl-[acp] to a palmitoleoyl-[acp] is believed to be catalyzed primarily by KASI. Inactivation of this enzyme leads to a lack of unsaturated fatty acids [PMID 4901354]. On the other hand, overexpression of KASI leads to the overproduction of cis-vaccenate [PMID 6337151].

It has been shown that the basal ratio of saturated to unsaturated fatty acids in E. coli is controlled by the level of two enzymes - β-hydroxyacyl-acyl carrier protein dehydratase/isomerase (fabA) and KASI [PMID 8246839]. The former introduces unsaturation (see (5Z)-dodecenoate biosynthesis I), while the other elongates the unsaturated fatty acid to the level of a palmitoleoyl-[acp] (this pathway).

Additional control over this ratio is provided by temperature. The proportion of unsaturated fatty acids is known to increase in E. coli with lower growth temperature, a phenomenon found in most organisms that provides a mechanism for adjusting the lipid phase transition of the membrane phospholipids to differing temperatures. It has been shown that KASII which is responsible for the further elongation of the unsaturated fatty acids to the final level of cis-vaccenate (see cis-vaccenate biosynthesis), is more active at low temperatures (relative to the overall rate of fatty acid synthesis) than at high temperatures [PMID 7002930]. This relative increase results in the production of cis-vaccenate rather than palmitoleate. Because the former (but not the later) can be incorporated into both positions of sn-glycerol 3-phosphate, the synthesis of di-unsaturated phospholipids occurs and the thermotrophic phase transition of the membrane phospholipids is lowered [PMID 6988423].
